Curated chemical-gene interactions, Comparative Toxicogenomics Database
Organism: Sus scrofa

The compound results in decreased activity of protein:
- ACHE (PMID 20888357)

Interactions in context:
- N,N'-monomethylenebis(pyridiniumaldoxime) inhibits the reaction [the compound results in decreased activity of ACHE protein] (PMID 20888357)

Compound: S-(N,N-diethylaminoethyl) isobutyl methylphosphothiolate (MeSH C451779)
